Level of organisation: Organ
Organ: lung
Component: process Respiratory Hypersensitivity (D012130), action increased
Upstream events: Covalent Binding, Protein; Activation/Proliferation, T-cells
Taxa (evidence): human (high), guinea pig (low), rat (low)
Life stages: During development and at adulthood (high)
Sex: Unspecific (high)

Name: Increase, Allergic Respiratory Hypersensitivity Response
Key event 313, AOP-Wiki

Part of:
- Covalent Binding, Protein, leading to Increase, Allergic Respiratory Hypersensitivity Response (AOP 39, as adverse outcome)

How it works:
The development of an allergic hypersensitivity reaction in the respiratory tract is a two-step process, first requiring induction of the immune response (Boverhof et al, 2008). Subsequent single or multiple exposures to the same substance result in elicitation of an allergic hypersensitivity reaction, characterized by breathlessness and wheezing, airflow obstruction, bronchoconstriction, and tightness of the chest (Lauenstein et al, 2014). Reactions can be acutely life threatening or lead to chronic occupational asthma (Boverhof et al, 2008).

How it is measured or detected:
Clinical signs described above can be objectively assessed in humans to confirm diagnosis of respiratory hypersensitivity. Airflow obstruction and bronchoconstriction are measured using serial measures of airflow (usually FEV1) about 12 hours after exposure to test for immediate or delayed bronchoconstriction (Beckett, 2008). However, to differentiate between irritant and allergic asthma, additional testing to confirm immune involvement must also be conducted.
Allergen-specific IgE detection and measurement techniques include skin tests (intradermal and subcutaneous skin prick testing) and blood testing using immune assays such as ELISAs and commercially available tests such as ImmunoCAP™. For example, Bernstein et al. investigated the ability of TMA skin testing to identify sensitized workers and found that skin prick testing was positive in 8 of 11 workers with serum-specific IgE and intradermal testing in a further two (Bernstein et al., 2011). It is important to note, however, that there are technical challenges associated with detection and measurement of specific IgE and IgG to chemical respiratory allergens, including production of the correct protein conjugate and timing of measurement (Kimber et al., 2014, Quirce, 2014). Immune assays such as ELISA or ImmunoCAP are also used to investigate allergen-specific antibody isotype profiles (Movérare et al., 2017). Investigations into direct and indirect class switching involve transcriptomic analyses of IgE heavy chain transcripts and are challenging due to the scarcity of IgE-switched B cells in human blood (Davies et al., 2013).
In cases where specific IgE cannot be identified, the Basophil Activation Test (BAT) can identify allergic response in patients within a year of the last allergen exposure. Basophils degranulate in response to IgE cross-links bound to the high-affinity IgE receptor, much like mast cells. In fresh blood samples (less than 24 hours old) this can be measured by the translocation of CD63 to the membrane using flow cytometry. A review of the use of BAT in diagnosing occupational asthma shows that BAT is a functional readout that works for a variety of allergens, including dust, latex, and small molecules such as ammonium persulfate, chlorhexidine, and beta-lactam antibiotics. However, 10 - 20% of people are estimated to be BAT non-responders in which this response is not detected (Vera-Berrios et al., 2019).
In vivo, alterations in breathing parameters such as respiratory rate, minute volume, tidal volume, peak expiratory flow, inspiratory and expiratory times and a flow-derived estimation of airflow restriction (enhanced pause, Penh) have been used for quantitative assessment of allergen induced airway hyperreactivity (Boverhof et al. 2008).
In rats, respiratory exposure to diisocyanites leads to immediate and delayed airway response. Elicitation is confirmed measuring PMN in bronchoalveolar lavage fluid (BAL) one day after inhalation challenge and exhaled NO (Pauluhn 2014).

Taxonomic applicability:
The domain of applicability for respiratory sensitisation is primarily limited to humans. Guinea pigs, and to a lesser degree rats, are the only rodent species that exhibit respiratory hypersensitivity, but in guinea pigs, IgG1 is the driver antibody (Boverhof et al 2008). In mice, vascular hypersensitivity is observed rather than respiratory response (Boverhof et al 2008). Therefore investigations in mice are limited to the study of earlier key events, or elicitation of vascular hypersensitivity.

References:
Beckett, W.S., 2005. Revised protocol: criteria for designating substances as occupational asthmagens on the AOEC List of Exposure Codes.
Boverhof DR, Billington R, Bhaskar Gollapudi B, Hotchkiss JA, Krieger SM, Poole A, Wiescinski CM, and Woolhiser MR. 2008. Respiratory sensitization and allergy: Current research approaches and needs. Tox Appl Pharm 226:1-13.
Dearman RJ, Betts CJ, Humphreys N, Flanagan BF, Gilmour NJ, Basketter DA, Kimber I. 2003. Chemical allergy: considerations for the practical application of cytokine profiling. Toxicol. Sci. 71, 137–145.
Lauenstein L, Switalla S, Prenzler F, Seehase S, Pfennig O, Förster C, Fieguth H, Braun A and Sewald K. 2014. Assessment of immunotoxicity induced by chemicals in human precision-cut lung slices (PCLS). Tox in Vitro 28:588–599.
OECD (2010) Test No. 429: Skin Sensitisation: Local Lymph Node Assay, OECD Guidelines for the Testing of Chemicals, Section 4, OECD Publishing. doi: 10.1787/9789264071100-en.
Pauluhn J. 2014. Development of a respiratory sensitization/elicitation protocol of toluene diisocyanate (TDI) in Brown Norway rats to derive an elicitation-based occupational exposure level. Toxicology 319: 10–22.
BERNSTEIN, J. A., GHOSH, D., SUBLETT, W. J., WELLS, H. & LEVIN, L. 2011. Is trimellitic anhydride skin testing a sufficient screening tool for selectively identifying TMA-exposed workers with TMA-specific serum IgE antibodies? J Occup Environ Med, 53, 1122-7.
DAVIES, J. M., PLATTS-MILLS, T. A. & AALBERSE, R. C. 2013. The enigma of IgE+ B-cell memory in human subjects. J Allergy Clin Immunol, 131, 972-6.
KIMBER, I., DEARMAN, R. J. & BASKETTER, D. A. 2014. Diisocyanates, occupational asthma and IgE antibody: implications for hazard characterization. J Appl Toxicol, 34, 1073-7.
MOVÉRARE, R., BLUME, K., LIND, P., CREVEL, R., MARKNELL DEWITT, Å. & COCHRANE, S. 2017. Human Allergen-Specific IgG Subclass Antibodies Measured Using ImmunoCAP Technology. Int Arch Allergy Immunol, 172, 1-10.
QUIRCE, S. 2014. IgE antibodies in occupational asthma: are they causative or an associated phenomenon? Curr Opin Allergy Clin Immunol, 14, 100-5.
VERA-BERRIOS, R. N., FEARY, J. & CULLINAN, P. 2019. Basophil activation testing in occupational respiratory allergy to low molecular weight compounds. Curr Opin Allergy Clin Immunol, 19, 92-97.